Reaction: 5-S-glutathionyl-dopachrome hydroquinone (MNXM164350) = glutathione (MNXM490899) + L-dopachrome (MNXM726109)
Mass and charge balanced.

The same reaction in each source database:
- BiGG: 5-S-glutathionyl-dopachrome hydroquinone = Reduced glutathione + L-Dopachrome
- BiGG: 5-S-glutathionyl-dopachrome hydroquinone = L-Dopachrome + Reduced glutathione
- VMH: Reduced glutathione + L-dopachromate => 5-S-glutathionyl-dopachrome hydroquinone

Names: RE2524

Source identifiers: BiGG RE2524C, BiGG RE2524X, VMH RE2524C, VMH RE2524X
MetaNetX MNXR103693
